2-(3'-Methylthio)propylmalate (cpd17404) in ModelSEED biochemistry

formula C8H12O5S, charge -2; SMILES CSCCCC(O)(CC(=O)[O-])C(=O)[O-]; InChIKey WLOKFRZXOVZGIN-UHFFFAOYSA-L

Synonyms: 2-(3'-Methylthio)propylmalic acid; 2-(3'-methylthio)propylmalic acid; 2-(3-methylsulfanyl)propylmalate; 2-[(3'-methylsulfanyl)propyl]malate; 2-[(3'-methylthio)propyl]malate; 2-[(3'-methylthio)propyl]malic acid; 2-hydroxy-2-[3-(methylsulfanyl)propyl]butanedioate; 2-hydroxy-2-[3-(methylsulfanyl)propyl]succinate

KEGG C17214; MetaCyc CPDQT-31; ChEBI 58817

Formed in:
- H2O + Acetyl-CoA + 2-Oxo-5-methylthiopentanoic acid <=> CoA + H+ + 2-(3'-Methylthio)propylmalate (rxn14183, EC 2.3.3.-, 2.3.3.17)
- Acetyl-CoA + 2-Oxo-5-methylthiopentanoic acid => CoA + 2-(3'-Methylthio)propylmalate (rxn31068)
Consumed in:
- 2-(3'-Methylthio)propylmalate <=> 3-(3'-Methylthio)propylmalate (rxn14248, EC 5.4.4.-)
- 2-(3'-Methylthio)propylmalate <=> H2O + 2-[(2'-methylsulfanyl)propyl]maleate (rxn41769)